Type: protein
Organism: Homo sapiens

Curated causal relations that act on it:
Ub:E2 (complex: E2 conjugating enzyme, Ubiquitin) up-regulates the activity of [this protein] by ubiquitination.
  Evidence (PMID 34199813; Homo sapiens): The ubiquitination process is mediated sequentially by three classes of enzymes consisting of a Ub-activating enzyme E1, a Ub-conjugating enzyme E2, and a Ub ligase E3. Ub is first activated by E1 in an adenosine 5′-triphosphate (ATP)-dependent manner t

Regulated entity: RNF151
Identifier: Q2KHN1
Protein name: RING finger protein 151